Enzyme: SMYD2
Organism: Homo sapiens
Modification: methylation
Protein name: N-lysine methyltransferase SMYD2

Substrates and sites (the sources may list a subunit or partner of the modifying enzyme):
1. RB1: Lys860 [dbPTM; PMID 20870719]
2. TP53: Lys370 [dbPTM; PMID 17108971]